Curated chemical-gene interactions, Comparative Toxicogenomics Database
Organism: Homo sapiens

The compound binds to protein:
- SLC18A2 (PMID 7912402)
- SLC6A3 (PMID 11249581)

Interactions in context:
- [Mephenytoin results in decreased activity of CYP2C19 protein] which results in decreased degradation of the compound (PMID 11502731)
- CYP2C8 protein results in decreased degradation of the compound (PMID 11502731)
- [Quercetin results in decreased activity of CYP2C8 protein] which results in decreased degradation of the compound (PMID 11502731)
- [Chlorzoxazone results in decreased activity of CYP2E1 protein] which results in decreased degradation of the compound (PMID 11502731)
- CYP2E1 protein results in decreased degradation of the compound (PMID 11502731)
- CYP3A4 protein results in decreased degradation of the compound (PMID 11502731)
- [Ketoconazole results in decreased activity of CYP3A4 protein] which results in decreased degradation of the compound (PMID 11502731)
- [Quercetin results in decreased activity of CYP3A4 protein] which results in decreased degradation of the compound (PMID 11502731)
- the compound inhibits the reaction [[GDNF protein co-treated with Cyclic AMP] results in increased susceptibility to 1-Methyl-4-phenylpyridinium] (PMID 19647008)
- the compound inhibits the reaction [KCNH2 protein results in increased transport of Thallium] (PMID 19583963)
- the compound inhibits the reaction [SLC6A3 protein results in increased uptake of Dopamine] (PMID 17250655)
- [the compound results in decreased activity of SLC6A3 protein] which results in decreased susceptibility to 1-Methyl-4-phenylpyridinium (PMID 18206288)

Effects on cell and tissue processes:
- the compound inhibits the reaction [3,4-dimethylmethcathinone results in decreased cellular metabolic process], in Neurons, Cell Line, Tumor (PMID 32382956)
- the compound inhibits the reaction [mephedrone results in decreased cellular metabolic process], in Neurons, Cell Line, Tumor (PMID 32382956)
- the compound results in increased positive regulation of protein localization to cell surface, in HEK293 Cells (PMID 27555326)
- [the compound results in increased positive regulation of protein localization to cell surface] which affects the localization of SLC6A3 protein, in HEK293 Cells (PMID 27555326)

Compound: vanoxerine (MeSH C043425)
